Pde1a (MGI:MGI:1201792)
Organism: Mus musculus
Type: Gene Ontology causal activity model

Annotated activities:
- Pde1a has calmodulin-activated 3',5'-cyclic-GMP phosphodiesterase activity [PMID 7568196]
- Pde1a has calmodulin-activated dual specificity 3',5'-cyclic-GMP, 3',5'-cyclic-AMP phosphodiesterase activity [PMID 7568196]